Drug: Pentetate indium disodium In 111 (USAN)
KEGG drug D05421

Properties:
- Formula: C14H18N3O10. In. 2Na
- Exact mass: 544.9839
- Mol weight: 549.10

Efficacy:
- Diagnostic aid, Radioactive agent

Classification:
- Anatomical Therapeutic Chemical (ATC) classification > V VARIOUS > V09 DIAGNOSTIC RADIOPHARMACEUTICALS > V09A CENTRAL NERVOUS SYSTEM > V09AX Other central nervous system diagnostic radiopharmaceuticals > V09AX01 Indium (111In) pentetic acid

Comment:
- ATC code: V09AX01
- Chemical structure group: DG01189
- Product (DG01189): D04527<JP> D05421<US>

Cross-references:
- CAS: 60662-14-8
- PubChem: 47207093
- LigandBox: D05421
